# selectin, endothelial cell
KEGG ortholog K06494
Symbol: SELE, CD62E

Pathways:
  Cell adhesion molecules (map04514)
  TNF signaling pathway (map04668)
  AGE-RAGE signaling pathway in diabetic complications (map04933)
  African trypanosomiasis (map05143)
  Malaria (map05144)
  Lipid and atherosclerosis (map05417)
  Fluid shear stress and atherosclerosis (map05418)

Functional classification:
  KEGG Orthology (KO) > Brite Hierarchies > Protein families: signaling and cellular processes > Cell adhesion molecules
  KEGG Orthology (KO) > Brite Hierarchies > Protein families: signaling and cellular processes > CD molecules
  KEGG Orthology (KO) > Brite Hierarchies > Protein families: signaling and cellular processes > Lectins
  Cell adhesion molecules > Lectins > Selectins and C-type lectins
  CD molecules > Proteins
  Lectins > C-Type lectins > Selectins

Genes in model organisms:
  Homo sapiens (human): SELE
  Mus musculus (house mouse): Sele
  Rattus norvegicus (rat): Sele

References:
  Hession C et al. Endothelial leukocyte adhesion molecule 1: direct expression cloning and functional interactions. Proc Natl Acad Sci U S A 87:1673-7 (1990) PMID:1689848
